Polybrominated Biphenyls
Homo sapiens, Comparative Toxicogenomics Database, MeSH D011075

Polybrominated Biphenyls analog results in decreased activity of protein:
- CYP17A1 (PMID 16828825)
- IYD (PMID 24012475)

Polybrominated Biphenyls analog binds to protein:
- ESR1 (PMID 11693576)
- TTR (PMID 10869457)

Polybrominated Biphenyls metabolite results in increased activity of protein:
- ESR1, ESR2 (PMID 19672399)

Polybrominated Biphenyls analog results in increased expression of protein:
- PGR, TFF1 (PMID 11693576)

Interactions in context:
- Polybrominated Biphenyls analog promotes the reaction [Dihydrotestosterone binds to and results in increased activity of AR protein] (PMID 20943248)
- Polybrominated Biphenyls metabolite inhibits the reaction [Dihydrotestosterone results in increased activity of AR protein] (PMID 19672399)
- Polybrominated Biphenyls metabolite inhibits the reaction [Estradiol results in increased activity of ESR1 protein] (PMID 19672399)
- Polybrominated Biphenyls metabolite inhibits the reaction [Estradiol results in increased activity of ESR2 protein] (PMID 19672399)
- Polybrominated Biphenyls metabolite inhibits the reaction [Hydrocortisone results in increased activity of NR3C1 protein] (PMID 19672399)
- Polybrominated Biphenyls metabolite inhibits the reaction [Triiodothyronine results in increased activity of THRA protein] (PMID 19672399)
- Polybrominated Biphenyls metabolite inhibits the reaction [Triiodothyronine results in increased activity of THRB protein] (PMID 19672399)

Effects on cell and tissue processes:
- Polybrominated Biphenyls analog results in decreased cell population proliferation, in Lung, Cell Line, Tumor (PMID 24451063)
- Polybrominated Biphenyls affects DNA methylation, in Blood Buffy Coat (PMID 31200609)
- Polybrominated Biphenyls affects DNA methylation on cytosine within a CG sequence, in Blood Buffy Coat, Chromosomes, Human (PMID 31375641)
- Polybrominated Biphenyls results in increased multicellular organism aging, in Blood Buffy Coat, Chromosomes, Human (PMID 31375641)
- Polybrominated Biphenyls affects ovulation cycle process, in Ovary (PMID 16091135)
- Polybrominated Biphenyls analog results in increased reactive oxygen species metabolic process, in Lung, Cell Line, Tumor (PMID 24451063)
- Polybrominated Biphenyls affects regulation of DNA methylation, in Blood Buffy Coat, Chromosomes, Human (PMID 31375641)
- [Polybrominated Biphenyls results in decreased thyroid hormone generation] which results in decreased abundance of Triiodothyronine, in Serum (PMID 27114094)
